Reaction: (E)-3-methylglutaconic acid [side 1] = (E)-3-methylglutaconic acid [side 2]
Mass and charge balanced. Transport between compartments.
Compounds:
- (E)-3-methylglutaconic acid (MNXM31452; chebi:37245), C6H8O4, charge 0, SMILES C/C(=C\C(=O)O)CC(=O)O

The same reaction in each source database:
- BiGG: 3-Methyl-Glutaconate [extracellular] = 3-Methyl-Glutaconate [cytosol]
- BiGG: 3-Methyl-Glutaconate [cytosol] = 3-Methyl-Glutaconate [mitochondrion]
- BiGG: 3-Methyl-Glutaconate [model boundary] = 3-Methyl-Glutaconate [extracellular]
- VMH: 3-Methyl-Glutaconate [cytosol] => 3-Methyl-Glutaconate [extracellular]
- VMH: 3-Methyl-Glutaconate [mitochondrion] => 3-Methyl-Glutaconate [cytosol]

Names: Transport of 3-Methyl-Glutaconate, Extracellular; Transport of 3-Methyl-Glutaconate, Mitochondrial; Exchange of 3-Methyl-Glutaconate

Source identifiers: BiGG 3MGLUTACte, BiGG 3MGLUTACtm, BiGG EX_3mglutac_e, VMH 3MGLUTACte, VMH 3MGLUTACtm
MetaNetX MNXR156365
